Hydrogen:potassium-exchanging ATPase complex
Organism: Sus scrofa
Complex Portal accession: CPX-2195
Also called: gastric H(+)/K(+) ATPase; hydrogen:potassium-transporting ATPase complex; gastric H,K-ATPase
Assembly: Heterodimer

Catalyzes the hydrolysis of ATP coupled with the exchange of H+ (outwards) and K+ (inwards) ions across the plasma membrane.

Gene Ontology: P-type potassium:proton transporter activity (GO:0008900); proton binding (GO:1901691); ATP binding (GO:0005524); hydrogen:potassium-exchanging ATPase complex (GO:0005889); potassium ion transmembrane transport (GO:0071805); potassium ion binding (GO:0030955)

Components:
magnesium ion (CHEBI:39128)
ATP4B (Potassium-transporting ATPase subunit beta, UniProt P18434), 1 copy
ATP4A (Potassium-transporting ATPase alpha chain 1, UniProt P19156), 1 copy

EC: 7.2.2.19
Rhea reactions: RHEA:22044
PDB structures: 2yn9
ChEMBL targets: CHEMBL2095228
Evidence: physical interaction evidence used in manual assertion (ECO:0000353); wwpdb:2xzb
References: PMID 19064992, PMID 21224846, PMID 23091039